Aldh1a2 (MGI:MGI:107928)
Organism: Mus musculus
Type: Gene Ontology causal activity model

Annotated activities:
- Aldh1a2 has 3-chloroallyl aldehyde dehydrogenase activity [direct assay: PMID 12610736]
- Aldh1a2 acts causally upstream of or within camera-type eye development (results in development of optic cup) [mutant phenotype: PMID 15366004]
- Aldh1a2 acts causally upstream of or within cardiac muscle tissue development [mutant phenotype: PMID 9892670]
- Aldh1a2 acts causally upstream of or within lung development [mutant phenotype: PMID 16427040]
- Aldh1a2 acts causally upstream of or within positive regulation of cell population proliferation [mutant phenotype: PMID 16368932]
- Aldh1a2 acts causally upstream of or within proximal/distal pattern formation [mutant phenotype: PMID 14623241]
- Aldh1a2 acts causally upstream of or within 9-cis-retinoic acid biosynthetic process [direct assay: PMID 11876656]
- Aldh1a2 acts causally upstream of or within retinal metabolic process [direct assay: PMID 12610736]
- Aldh1a2 acts causally upstream of or within positive regulation of apoptotic process (occurs in foot) [mutant phenotype: PMID 20034106]
- Aldh1a2 acts causally upstream of or within retinoic acid metabolic process (occurs in surface ectoderm) [mutant phenotype: PMID 16368932]
- Aldh1a2 acts causally upstream of or within anterior/posterior pattern specification (occurs in optic vesicle) [mutant phenotype: PMID 16368932]
- Aldh1a2 acts causally upstream of or within face development [mutant phenotype: PMID 17184764]
- Aldh1a2 acts causally upstream of or within anterior/posterior pattern specification (occurs in rhombomere 5) [mutant phenotype: PMID 15872003]
- Aldh1a2 acts causally upstream of or within neural crest cell development [genetic interaction: PMID 17067568]
- Aldh1a2 acts causally upstream of or within anterior/posterior pattern specification [genetic interaction: PMID 17067568]
- Aldh1a2 acts causally upstream of or within determination of bilateral symmetry (occurs in head somite) [mutant phenotype: PMID 15731404]
- Aldh1a2 acts causally upstream of or within heart morphogenesis [mutant phenotype: PMID 11245568]
- Aldh1a2 acts causally upstream of or within pancreas development (results in development of pancreas primordium dorsal bud) [mutant phenotype: PMID 15739227]
- Aldh1a2 acts causally upstream of or within embryonic camera-type eye development [genetic interaction: PMID 17184764]
- Aldh1a2 acts causally upstream of or within positive regulation of gene expression (input Mmp11) [mutant phenotype: PMID 20034106]
- Aldh1a2 acts causally upstream of or within hindbrain development (results in development of rhombomere 3) [mutant phenotype: PMID 15872003]
- Aldh1a2 acts causally upstream of or within anterior/posterior pattern specification (occurs in future spinal cord) [mutant phenotype: PMID 15652703]
- Aldh1a2 acts causally upstream of or within retinoic acid metabolic process [mutant phenotype: PMID 14623241]
- Aldh1a2 acts causally upstream of or within ureter maturation [mutant phenotype: PMID 21521737]
- Aldh1a2 acts causally upstream of or within embryonic limb morphogenesis [mutant phenotype: PMID 14623241]
- Aldh1a2 acts causally upstream of or within pancreas development [mutant phenotype: PMID 16026781]
- Aldh1a2 acts causally upstream of or within anterior/posterior pattern specification (occurs in rhombomere 3) [mutant phenotype: PMID 15872003]
- Aldh1a2 acts causally upstream of or within determination of bilateral symmetry (occurs in trunk somite) [mutant phenotype: PMID 15731404]
- Aldh1a2 acts causally upstream of or within embryonic forelimb morphogenesis [mutant phenotype: PMID 15069081]
- Aldh1a2 acts causally upstream of or within hindbrain development (results in development of rhombomere 5) [mutant phenotype: PMID 15872003]
- Aldh1a2 acts causally upstream of or within positive regulation of gene expression (input Hmgn1) [mutant phenotype: PMID 20034106]
- Aldh1a2 acts causally upstream of or within anterior/posterior pattern specification (occurs in rhombomere 4) [mutant phenotype: PMID 15872003]
- Aldh1a2 acts causally upstream of or within positive regulation of gene expression (input Bmp7) [mutant phenotype: PMID 20034106]
- Aldh1a2 acts causally upstream of or within morphogenesis of embryonic epithelium [mutant phenotype: PMID 15739227]
- Aldh1a2 acts causally upstream of or within positive regulation of gene expression (input Fgf18) [mutant phenotype: PMID 20034106]
- Aldh1a2 acts causally upstream of or within neuron differentiation (occurs in future spinal cord; results in acquisition of features of motor neuron) [mutant phenotype: PMID 15753214]
- Aldh1a2 acts causally upstream of or within hindbrain development (results in development of rhombomere 4) [mutant phenotype: PMID 15872003]
- Aldh1a2 acts causally upstream of or within regulation of endothelial cell proliferation [mutant phenotype: PMID 14627725]
- Aldh1a2 acts causally upstream of or within retinoic acid receptor signaling pathway (part of somitogenesis) [genetic interaction, mutant phenotype: PMID 15889094]
- Aldh1a2 acts causally upstream of or within neural crest cell development (occurs in head mesenchyme derived from neural crest; results in development of migratory cranial neural crest cell) [mutant phenotype: PMID 16368932]
- Aldh1a2 acts causally upstream of or within forebrain development (results in development of future prosencephalon) [mutant phenotype: PMID 16368932]
- Aldh1a2 acts causally upstream of or within retinoic acid metabolic process (occurs in future prosencephalon) [mutant phenotype: PMID 16368932]
- Aldh1a2 acts causally upstream of or within proximal/distal pattern formation (occurs in forelimb bud) [mutant phenotype: PMID 15069081]
- Aldh1a2 acts causally upstream of or within blood vessel development (occurs in yolk sac) [mutant phenotype: PMID 14627725]
- Aldh1a2 acts causally upstream of or within neuron differentiation (occurs in future spinal cord; results in acquisition of features of neuron) [mutant phenotype: PMID 15652703]
- Aldh1a2 acts causally upstream of or within anterior/posterior pattern specification (occurs in future diencephalon) [mutant phenotype: PMID 16368932]
- Aldh1a2 acts causally upstream of or within retinoic acid receptor signaling pathway [genetic interaction: PMID 17067568]
- Aldh1a2 acts causally upstream of or within positive regulation of gene expression (input Rarb) [mutant phenotype: PMID 20034106]
- Aldh1a2 acts causally upstream of or within forebrain development (results in development of prosencephalon) [mutant phenotype: PMID 16368932]
- Aldh1a2 acts causally upstream of or within embryonic digestive tract development [mutant phenotype: PMID 16806149]
- Aldh1a2 acts causally upstream of or within camera-type eye development (results in development of eye) [mutant phenotype: PMID 16368932]
- Aldh1a2 has retinal dehydrogenase (NAD+) activity [direct assay: PMID 8797830]